Possible Homo sapiens genes, matched automatically to the figure's text: PRKAA1, PRKAG2, PRKAB2, PRKAA2, PRKAG3, HMGCR, PRKAG1, FAS, PRKAB1, SREBF1, SREBF2

Caption: Hypothetical mechanism underlying the inhibition of palmitic acid-induced lipid accumulation by apigenin in HepG2 cells. AMPK, AMP-activated protein kinase; SREBP, sterol regulatory element-binding protein; FAS, fatty acid synthase; HMGCR, 3-hydroxy-3-methylglutaryl CoA reductase.
Paper: Apigenin reduces the excessive accumulation of lipids induced by palmitic acid via the AMPK signaling pathway in HepG2 cells. Jing Lu, et al. Exp Ther Med. 2019 Oct;18(4):2965-2971. PMC6755459, Figure 4
Pathway figure: Hypothetical mechanism underlying the inhibition of palmitic acid-induced lipid accumulation by apigenin in HepG2 cells
